Reaction: 2-Dehydro-3-deoxy-D-gluconate <-> Pyruvate + Glyceraldehyde (SABIO-RK)

Escherichia coli: Aldehyde-lyases (EC 4.1.2), hpcH (Q47098). Source: Comparison of two metal-dependent pyruvate aldolases related by convergent evolution: substrate specificity, kinetic mechanism, and substrate channeling (PMID 20364820).
  - Glyceraldehyde + Pyruvate => 2-Dehydro-3-deoxy-D-gluconate; cofactor Co2+; rate law Michaelis-Menten; recombinant; pH 8, 25 °C; concentration(Co2+) 0.002 M, concentration(unknown compound) 0.0077 mg/ml, kcat 5.6 ± 0.42 s^-1, concentration(Pyruvate) 0.1 M, kcat/Km(Glyceraldehyde) 63 ± 5 M^-1 s^-1, Km(Glyceraldehyde) 0.0886 ± 0.012 M
Sulfolobus solfataricus: 2-Keto-3-deoxygluconate aldolase (EC 4.1.2.55).
  - Glyceraldehyde + Pyruvate => 2-Dehydro-3-deoxy-D-gluconate; rate law Michaelis-Menten; pH 6, 70 °C; concentration(Pyruvate) 0.05 M, Vmax 0.00014 ± 3.333e-06 katal g^-1, concentration(Glyceraldehyde) 0 to 0.02 M, Km(Glyceraldehyde) 0.0036 ± 0.0002 M
Sulfolobus solfataricus: 2-Keto-3-deoxygluconate aldolase (EC 4.1.2.55), O54288. Source: An extremely thermostable aldolase from Sulfolobus solfataricus with specificity for non-phosphorylated substrates (PMID 10527934).
  - Glyceraldehyde + Pyruvate => 2-Dehydro-3-deoxy-D-gluconate; rate law Michaelis-Menten; pH 6, 70 °C; concentration(Glyceraldehyde) 0.02 M, Km(Pyruvate) 0.0009 ± 0.0002 M, Vmax 0.000105 ± 3.333e-06 katal g^-1, concentration(Pyruvate) 0 to 0.05 M
  - Glyceraldehyde + Pyruvate => 2-Dehydro-3-deoxy-D-gluconate; rate law Michaelis-Menten; recombinant; pH 6, 70 °C; concentration(Pyruvate) 0 to 0.05 M, concentration(Glyceraldehyde) 0.02 M, Km(Pyruvate) 0.001 ± 0.0001 M, Vmax 0.0002617 ± 5e-06 katal g^-1
  - Pyruvate + Glyceraldehyde => 2-Dehydro-3-deoxy-D-gluconate; rate law Michaelis-Menten; recombinant; pH 6, 70 °C; concentration(Glyceraldehyde) 0 to 0.02 M, Vmax 0.000285 ± 6.667e-06 katal g^-1, concentration(Pyruvate) 0.05 M, Km(Glyceraldehyde) 0.0052 ± 0.0001 M
  - Glyceraldehyde + Pyruvate => 2-Dehydro-3-deoxy-D-gluconate; inhibited by 3-Hydroxypyruvate; rate law Inhibition; recombinant; pH 6, 70 °C; concentration(Pyruvate) 0 to 0.05 M, concentration(Glyceraldehyde) 0 to 0.02 M, Ki(3-Hydroxypyruvate) 0.0003 M